# ZNF20 (zinc finger protein 20)

Organism: Homo sapiens
Source: CollecTRI
Content: signed transcription factor to target gene interactions collected from curated and text-mined resources

Targets with no sign in the literature, counted as activated by default (3):
- MMP23B (matrix metallopeptidase 23B): ExTRI; PMID 22178458
- ABCC3 (ATP binding cassette subfamily C member 3): ExTRI; PMID 22178458
- SLC39A10 (solute carrier family 39 member 10): ExTRI; PMID 22178458
